benzyloxycarbonylleucyl-leucyl-leucine aldehyde
Neogale vison, Comparative Toxicogenomics Database, MeSH C072553

Interactions in context:
- benzyloxycarbonylleucyl-leucyl-leucine aldehyde inhibits the reaction [pentabromophenol results in decreased expression of and results in decreased stability of TGFBR2 protein] (PMID 28230093)
